Actins
Organism: Homo sapiens
Source: HGNC, mainclass

Members (7):
1. ACTA1, ACTA2, ACTB, ACTBL2, ACTC1, ACTG1, ACTG2